MNXR206448: reaction in the MetaNetX namespace

Reaction: CO2 + 1,2-distearoylphosphatidylethanolamine = 1-propionyl-2-butanoyl-sn-glycero-3-phospho-L-serine
Not balanced or not checked.
Compounds:
- CO2 (MNXM13; chebi:16526), CO2, charge 0, SMILES O=C=O
- 1,2-distearoylphosphatidylethanolamine (MNXM733922; chebi:47764), C41H82NO8P, charge 0, SMILES CCCCCCCCCCCCCCCCCC(=O)OCC(COP(=O)(O)OCCN)OC(=O)CCCCCCCCCCCCCCCCC
- 1-propionyl-2-butanoyl-sn-glycero-3-phospho-L-serine (MNXM732661; slm:000006318), C13H23NO10P, charge -1, SMILES CCCC(=O)O[C@H](COC(=O)CC)COP(=O)([O-])OC[C@H]([NH3+])C(=O)[O-]

The same reaction in each source database:
- VMH PSDm_hs: h + phosphatidylserine => Carbon dioxide + phosphatidylethanolamine
- VMH PSDm_hsc: h + phosphatidylserine => Carbon dioxide + phosphatidylethanolamine
